Compound: Indole-3-carboxaldehyde
KEGG compound C08493
Also called: Indole-3-carbaldehyde

Properties:
* Formula: C9H7NO
* Exact mass: 145.0528
* Mol weight: 145.16

Cross-references:
* CAS: 487-89-8
* PubChem: 10686
* ChEBI: 28238
* KNApSAcK: C00000112
* PDB-CCD: I3A[PDBj]
* J-GLOBAL: J26.057F
